Caption: Overview of central metabolic pathways in the chloroplast. NADPH, Fdx, and ATP produced by the photosynthetic light reactions at the thylakoid membrane are used by different metabolic pathways in the stroma such as the carbon fixation cycle and the synthesis of starch, lipids, amino acids, and chlorophyll (Chl). In the dark, NADPH is produced by the oxidative pentose phosphate pathway (OPP), while carbon derives from starch degradation. For Abbreviations, see Abbreviations Used section. To see this illustration in color, the reader is referred to the web version of this article at www.liebertpub.com/ars
Paper: Metabolic Control of Redox and Redox Control of Metabolism in Plants. Peter Geigenberger, et al. Antioxid Redox Signal. 2014 Sep 20;21(9):1389-1421. PMC4158967, F2
Pathway figure: Metabolic Control of Redox and Redox Control of Metabolism in Plants
